Organism: Halobacterium salinarum (strain ATCC 700922 / JCM 11081 / NRC-1) (Halobacterium halobium)

Sub-pathway: XMP from IMP
Step 1 of 1: Inosine-5'-monophosphate dehydrogenase, gene guaB (VNG_1001G), UniProt Q9HQU4, EC 1.1.1.205
  IMP + NAD(+) + H2O = XMP + NADH + H(+) [RHEA:11708]
  Cofactors: K(+)
  Regulation: Mycophenolic acid (MPA) is a non-competitive inhibitor that prevents formation of the closed enzyme conformation by binding to the same site as the amobile flap. In contrast, mizoribine monophosphate (MZP) is a competitive inhibitor that induces the closed conformation. MPA is a potent inhibitor of mammalian IMPDHs but a poor inhibitor of the bacterial enzymes. MZP is a more potent inhibitor of bacterial IMPDH.
  Evidence for the pathway: by sequence model

Pathway: XMP biosynthesis via de novo pathway (purine metabolism) in Halobacterium salinarum (strain ATCC 700922 / JCM 11081 / NRC-1) (Halobacterium halobium).
